Organism: Homo sapiens
Source: PhosphoSitePlus regulatory sites

Modified sites with a known effect (6):
- S291 phosphorylation: AVCIAVNsRRRCGQK | function: molecular association, regulation; protein conformation | protein binding: Moesin (disrupted) | note: regulates dimer formation and ectodomain cleavage; inhibits clevage, TPA induced CD44 cleavage requires dephosphorylation of S291 | PMID 25925953; 26217011
- S325 phosphorylation: LNGEASKsQEMVHLV | process: cell adhesion, inhibited | note: monocyte-adhesive hyaluronan coats on keratinocytes | PMID 25809479
- S672 phosphorylation: AVCIAVNsRRRCGQK | function: molecular association, regulation; protein conformation | process: cytoskeletal reorganization | protein binding: Radixin (disrupted); Ezrin (induced) | PMID 12032545; 37218130
- S697 phosphorylation: AVEDRKPsGLNGEAS | process: cell motility, altered | note: critical for chemotaxis | PMID 16785995
- S704 phosphorylation: SGLNGEAsKSQEMVH | function: molecular association, regulation; intracellular localization | process: cell motility, altered | protein binding: MMP9 (disrupted) | PMID 1281449; 19582779
- S706 phosphorylation: LNGEASKsQEMVHLV | function: activity, induced; molecular association, regulation; intracellular localization; protein conformation | process: cell motility, altered; transcription, induced | protein binding: MMP9 (disrupted); Radixin (induced) | note: nuclear localization | PMID 1281449; 19582779; 22865879; 37218130; 9580567

Protein: CD44 (CD44 molecule (IN blood group))
Protein type: Cell adhesion; Membrane protein, integral; Motility/polarity/chemotaxis; Receptor, misc.
UniProt: P16070
